Itga1 (MGI:MGI:96599)
GO-CAM causal activity model. Organism: Mus musculus.

Annotated activities:
- Itga1 acts causally upstream of or within cell adhesion [PMID 10528208]
- Itga1 acts causally upstream of or within neutrophil chemotaxis [PMID 10528208]
- Itga1 acts causally upstream of or within cellular extravasation [PMID 10528208]
- Itga1 has protein binding; input Npnt [PMID 11546798]
Other statements:
- Itga1 (located in basal part of cell (part of metanephros)) [PMID 11767049]
- Itga1 (located in external side of plasma membrane (part of CD4-positive, alpha-beta T cell)) [PMID 16973387]
- Itga1 (located in external side of plasma membrane (part of CD8-positive, alpha-beta T cell)) [PMID 16973387]
- Itga1 (located in external side of plasma membrane (part of fibroblast)) [PMID 9553049]